Activity on macrophages and other mononuclear cells
Solving the puzzle: What is behind our forefathers’ anti-inflammatory remedies?. Javier Rodríguez Villanueva, et al. J Intercult Ethnopharmacol. 2017 Jan-Mar;6(1):128-143. PMC5289082, F3

Activity on macrophages and other mononuclear cells. a) Magnolia spp. inhibit histamine release in mast cells, and Xanthium strumarium has the ability to downregulate IgE levels. b) Polygala sabulosa and Vitex trifolia reduce pro-inflammatory IL-1β, Citronia aromatisans, Biophytum umbraculum IL-6 and Carpobrotus rossii TNF-α, among others. Salvia plebeia inhibits Akt and MAPKs pathways, whereas Angelica sinensis does so in the TNF-α-activated NF-κB signaling pathway. c) Zataria multiflora inhibits total IL-4 and enhances IFN-γ gene expression and IFN-γ/IL-4 ratio favoring Th1 activities and suppressing Th2 functions. C) Salvia plebeia inhibits Akt and MAPKs pathways, whereas Angelica sinensis does so in the TNF-α-activated NF-κB signaling pathway. D) Zataria multiflora inhibits total IL-4 and enhances IFN-γ gene expression and IFN-γ/IL-4 ratio favoring Th1 activities and suppressing Th2 functions.
